MNXR105268: D-xylose transport via ABC system

Reaction: D-xylose [side 1] + H(+) [side 1] + ADP [side 1] + phosphate [side 1] = D-xylose [side 2] + ATP [side 1] + H2O [side 1]
Mass and charge balanced. Transport between compartments.
Compounds:
- D-xylose (MNXM169454; chebi:53455), C5H10O5, charge 0, SMILES OC1OC[C@@H](O)[C@H](O)[C@H]1O
- H(+) (MNXM1; mnx:PROTON), H, charge 1, SMILES [H+]
- ADP (MNXM40333; chebi:456216), C10H12N5O10P2, charge -3, SMILES NC1=NC=NC2=C1N=CN2[C@@H]1O[C@H](COP(=O)([O-])OP(=O)([O-])[O-])[C@@H](O)[C@H]1O
- phosphate (MNXM9; chebi:43474), HO4P, charge -2, SMILES [H]OP(=O)([O-])[O-]
- ATP (MNXM3; chebi:30616), C10H12N5O13P3, charge -4, SMILES NC1=NC=NC2=C1N=CN2[C@@H]1O[C@H](COP(=O)([O-])OP(=O)([O-])OP(=O)([O-])[O-])[C@@H](O)[C@H]1O
- H2O (WATER; mnx:WATER), H2O, charge 0, SMILES [H]O[H]

The same reaction in each source database:
- BiGG XYLabc (D-xylose transport via ABC system): ADP C10H12N5O10P2 [cytosol] + H+ [cytosol] + Phosphate [cytosol] + D-Xylose [cytosol] = ATP C10H12N5O13P3 [cytosol] + H2O H2O [cytosol] + D-Xylose [extracellular]
- BiGG XYLabcpp (D-xylose transport via ABC system (periplasm)): ADP C10H12N5O10P2 [cytosol] + H+ [cytosol] + Phosphate [cytosol] + D-Xylose [cytosol] = ATP C10H12N5O13P3 [cytosol] + H2O H2O [cytosol] + D-Xylose [periplasm]
- ModelSEED rxn05167 (D-xylose transport via ABC system; D-Xylose-ABC transport; XYLabc): H2O [inside] + ATP [inside] + Xylose [outside] = ADP [inside] + Phosphate [inside] + H+ [inside] + Xylose [inside]
- ModelSEED rxn09383 (D-xylose transport via ABC system (periplasm); D-Xylose-ABC transport; D-xylose transport via ABC system; XYLabcpp): H2O [inside] + ATP [inside] + Xylose [outside] = ADP [inside] + Phosphate [inside] + H+ [inside] + Xylose [inside]
